Reaction: alditol:NAD+ 1-oxidoreductase
KEGG reaction R02819

Equation
Alditol + NAD+ <=> Aldose + NADH + H+

Compounds
- NAD+ (C00003, C21H28N7O14P2)
- NADH (C00004, C21H29N7O14P2)
- H+ (C00080, H)
- Alditol (C00717, C2H5O2R)
- Aldose (C01370, C2H3O2R)

Substrate-product pairs
- NAD+ / NADH (RC00001)
- Alditol / Aldose (RC00099)

Enzymes
- aldose reductase (EC 1.1.1.21)

Comment
- general reaction (see R01036, R01093 and R01758)
- NADP+ (see R02820)

Cross-references
- RHEA: 12788
